hyperforin
Type: natural product

Targets:
Pregnane X receptor [NR1I2] (agonist, selective; pEC50 7.6; human; PMID 10852961, 10974665)
TRPC6 [TRPC6] (activator, non-selective; human; PMID 17666455)